AMP biosynthesis via salvage pathway in Escherichia coli O139:H28 (strain E24377A / ETEC)

Class: Purine metabolism

Sub-pathway: AMP from ADP
Step 1 of 1: Adenylate kinase, gene adk (EcE24377A_0513), UniProt A7ZIN4, EC 2.7.4.3
  AMP + ATP = 2 ADP [RHEA:12973]
  Location: Cytoplasm
  Evidence for the pathway: by sequence model

Sub-pathway: AMP from adenine
Step 1 of 1: Adenine phosphoribosyltransferase, gene apt (EcE24377A_0506), UniProt A7ZIM8, EC 2.4.2.7
  AMP + diphosphate = 5-phospho-alpha-D-ribose 1-diphosphate + adenine [RHEA:16609]
  Location: Cytoplasm
  Function: Catalyzes a salvage reaction resulting in the formation of AMP, that is energically less costly than de novo synthesis.
  Evidence for the pathway: by sequence model
